Candidate Homo sapiens genes, from OCR of the figure and alias matching: PEE1, KLHL27, STAM

Caption: Schematic representation of the flavonoid, carotenoid, and chlorophyll metabolic pathway with metabolite and related gene expression levels in the Chuichung and Mini cultivars. The pathway was modified from the Kyoto Encyclopedia of Genes and Genomes (KEGG) database (http://www.genome.jp/kegg/). The colored squares (blue-to-red) represent the relative abundance. The blue characters represent metabolites detected through the mass spectrometry, and the relative abundance of these metabolites is shown in , .
Paper: Comparison of Metabolome and Functional Properties of Three Korean Cucumber Cultivars. Hyo Eun Jo, et al. Front Plant Sci. 2022;13:882120. PMC9051474, F2
Pathway figure: Comparison of Metabolome and Functional Properties of Three Korean Cucumber Cultivars
